7,8-dihydroneopterin triphosphate biosynthesis in Bacillus thuringiensis (strain Al Hakam)

Class: Cofactor biosynthesis

Sub-pathway: 7,8-dihydroneopterin triphosphate from GTP
Step 1 of 1: GTP cyclohydrolase 1, gene folE (BALH_1365), UniProt A0RBW5, EC 3.5.4.16
  GTP + H2O = 7,8-dihydroneopterin 3'-triphosphate + formate + H(+) [RHEA:17473]
  Evidence for the pathway: by sequence model
